Entry of negative strand RNA virus mRNA into the host translation machinery
Translational Control by Negative-strand RNA Viruses: Methods for the Study of a Crucial Virus/Host Interaction. Erin N. Hodges, et al. Methods. 2013 Feb;59(2):180-187. PMC3775576, F1

Entry of negative strand RNA virus mRNA into the host translation machinery. Cartoon depicts the cycle of translation initiation for a host mRNA (depicted in black with a blue circle depicting the M7 guanine cap) from the nucleus to the cytoplasm where it is recruited by the cap-binding complex eIF4F through its cap moiety and delivered to the 40S ribosomal subunit, which is primed with the eIF2 complex bound to Methionine tRNA (tRNA not depicted). The final step in the process is the recruitment of the 80S ribosomal subunit and the initiation of translation. Negative strand RNA viruses produce capped mRNA that is generally presumed to be recruited to the ribosome through host machinery such as eIF4F. In this diagram, viral mRNA is shown in red, and is depicted as exiting from the site of viral mRNA synthesis to be recruited into the same pathway as host mRNAs. This cartoon depicts viral mRNA completely displacing host mRNA from the translation process, but varying degrees of host protein synthesis inhibition are seen during virus infect, suggesting different levels of dominance at the translation initiation step.
